ATG101 (Homo sapiens): relations recorded in PhosphoSitePlus

ATG101 has its phosphorylation controlled by ULK1 [PMID 26118643].